Pathway: gluconeogenesis
Organism: Methanothermobacter marburgensis (strain ATCC BAA-927 / DSM 2133 / JCM 14651 / NBRC 100331 / OCM 82 / Marburg) (Methanobacterium thermoautotrophicum)

Class: Carbohydrate biosynthesis

Member: Fructose-1,6-bisphosphate aldolase/phosphatase, gene fbp (MTBMA_c02650), UniProt D9PUH5, EC 3.1.3.11, 4.1.2.13
  beta-D-fructose 1,6-bisphosphate + H2O = beta-D-fructose 6-phosphate + phosphate [RHEA:11064] PMID:20348906
  beta-D-fructose 1,6-bisphosphate = D-glyceraldehyde 3-phosphate + dihydroxyacetone phosphate [RHEA:14729] PMID:20348906
  Cofactors: Mg(2+)
  Evidence for the pathway: curator inference (PMID:20348906)
